galactitol 2-dehydrogenase
EC 1.1.1.16
Class: Oxidoreductases > Acting on the CH-OH group of donors > With NAD+ or NADP+ as acceptor
Systematic name: galactitol:NAD+ 2-oxidoreductase (D-tagatose-forming)
Also called: dulcitol dehydrogenase; AtuSorbD (gene name); galactitol:NAD+ 2-oxidoreductase

## Reaction
galactitol + NAD+ = D-tagatose + NADH + H+

## Reactions in KEGG
Galactitol + NAD+ <=> D-Tagatose + NADH + H+ (R02928)

## Substrates
galactitol; NAD+

## Products
D-tagatose; NADH; H+

## Pathways
Galactose metabolism (map00052)
Metabolic pathways (map01100)

## Comment
Also converts other alditols containing an L-threo-configuration adjacent to a primary alcohol group into the corresponding sugars. The enzyme from Agrobacterium fabrum C58 is part of D-altritol and galactitol degradation pathways.

## Orthologs
galactitol 2-dehydrogenase / sorbitol dehydrogenase (gdh, sorbD, K21620)

## History
EC 1.1.1.16 created 1961

## References
SHAW DR. Polyol dehydrogenases.  3.  Galactitol dehydrogenase and D-iditol dehydrogenase. Biochem J 64:394-405 (1956) PMID:13373783
Wichelecki DJ et al. ATP-binding Cassette (ABC) Transport System Solute-binding Protein-guided Identification of Novel d-Altritol and Galactitol Catabolic Pathways in Agrobacterium tumefaciens C58. J Biol Chem 290:28963-76 (2015) PMID:26472925
